Cysteine and methionine catabolism
Organism: Homo sapiens. WikiPathways WP4504.
Classified as: disease pathway; cysteine and methionine metabolic pathway; cysteine metabolic pathway; methionine degradation pathway; methionine cycle/metabolic pathway; amino acid metabolic pathway

This pathway visualizes the conversion of methionine to cysteine, after which it is further metabolized in either an oxidative or non-oxidative manner.
Several of these metabolites are altered in people suffering from MoCD and SO; changes in metabolite concentrations (comparing MoCD cases to controls) are highlighted in blue (see WP4507 for the pathway on MoCD).
This pathway was inspired by Chapter 12 of the book of Blau (ISBN 3642403360 (978-3642403361)).

Steps of the pathway:
- Methionine + ATP is converted to S-Adenosylmethionine (catalysed by MAT (MAT1A); Rhea 21081)
- S-Adenosylmethionine is converted to S-Adenosylhomocysteine + -CH3 (catalysed by MT)
- S-Adenosylhomocysteine is converted to Homocysteine + Adenosine (catalysed by SAAH (AHCY); Rhea 21709)
- Homocysteine + Betaine is converted to Methionine + Dimethylglycine (catalysed by BHMT; Rhea 22337; PMID 15122900)
- Homocysteine + 5-Methyl tetrahydrofolate is converted to Methionine + Tetra- hydrofolate (catalysed by MS (MTR); Rhea 11173; PMID 11731805)
- Homocysteine + Serine is converted to Cystathionine (catalysed by CSE (CBS); Rhea 10113)
- Cystathionine is converted to Cysteine + (Alpha-KB, NH₄⁺) (catalysed by CSE (CTH); Rhea 14006)
- Cysteine + Glu is converted to Gamma-glutamylcysteine (catalysed by GCS (GCLC); Rhea 13286)
- Cysteine is converted to Cystine (Rhea 20598)
- Cysteine + O₂ is converted to Cysteine sulfinic acid (catalysed by CDO (CDO1); Rhea 20442)
- Cysteine + KG is converted to 3-Mercaptopyruvic acid + Glu (catalysed by AAT (GOT1); Rhea 17442; PMID 24611772)
- Cysteine is converted to H2S (catalysed by CSE (CBS))
- Cysteine is converted to H2S (catalysed by CSE (CTH); Rhea 20916)
- Gamma-glutamylcysteine + Gly is converted to Glutathione (catalysed by GS (GSS); Rhea 13558)
- Cystine is converted to Cysteine (Rhea 20599)
- Cystine + SO3 2- is converted to S-sulfocysteine
- Cysteine sulfinic acid + KG leads to B-Sulfinyl pyruvate + Glu (catalysed by AAT (GOT1))
- Cysteine sulfinic acid is converted to Hypotaurine + CO₂ (catalysed by CSD (CSAD); Rhea 16878)
- B-Sulfinyl pyruvate leads to Sulfite
- Sulfite + H₂O is converted to Sulfate (catalysed by SO (SUOX); Rhea 24601)
- Hypotaurine is converted to Taurine
- 3-Mercaptopyruvic acid is converted to H2S + Pyr (catalysed by MPST; Rhea 21741)
- H2S leads to RSSH (catalysed by SQR (SQOR))
- RSSH is converted to SO3 2- (catalysed by SDO (ETHE1))
- RSSH is converted to Thiosulfate(2−) + SO3 2- (catalysed by ST)
- SO3 2- + H₂O is converted to Sulfate (catalysed by SO; Rhea 24601)

Gene products (15): GSS, MTR, MPST, GCLC, MAT1A, AHCY, CDO1, CSAD, SUOX, CBS, GOT1, BHMT, CTH, SQOR, ETHE1

Small molecules: Methionine (CHEBI:57844), Tetra- hydrofolate (CHEBI:57453), Cystathionine (CHEBI:58161), -CH3 (CHEBI:32875), ATP (CHEBI:30616), Sulfate (CHEBI:16189), KG (CHEBI:16810), Taurine (CHEBI:15891), 3-Mercaptopyruvic acid (CHEBI:57678), Sulfite (CHEBI:17359), S-Adenosylmethionine (CHEBI:59789), Cysteine (CHEBI:35235), CO₂ (CHEBI:16526), SO3 2- (CHEBI:17359), Glutathione (CHEBI:57925), S-Adenosylhomocysteine (CHEBI:57856), Dimethylglycine (CHEBI:58251), 5-Methyl tetrahydrofolate (CHEBI:18608), Hypotaurine (CHEBI:57853), Gamma-glutamylcysteine (CHEBI:58173), Cystine (CHEBI:17376), H2S (CHEBI:29919), H₂O (CHEBI:15377), S-sulfocysteine (CHEBI:27891), Betaine (CHEBI:17750), Alpha-KB (CHEBI:16763), Pyr (CHEBI:15361), Cysteine sulfinic acid (CHEBI:61085), Serine (CHEBI:33384), Glu (CHEBI:29985), O₂ (CHEBI:15379), Thiosulfate(2−) (CHEBI:16094), B-Sulfinyl pyruvate (HMDB0002332), Homocysteine (CHEBI:58199), RSSH (CHEBI:30605), H2S (CHEBI:16136), Adenosine (CHEBI:16335), NH₄⁺ (CHEBI:28938), Glu (CHEBI:28300), Gly (CHEBI:57305)

Linked pathways: Transsulfuration pathway
Diagram labels: Non-oxidative cysteine pathway; Oxidative cysteine pathway
Notes on components:
- GS (GSS): AKA Glutathione synthetase
- KG: aka a-ketoglutarate (a-KG)
- MS (MTR): AKA Methionine synthase
- MPST: AKA 3-mercaptopyruvate sulfurtransferase
- GCS (GCLC): AKA Glutamate-cysteine ligase
- MAT (MAT1A): aka Methionine adenosyltransferase
- SAAH (AHCY): AKA Adenosylhomocysteinase
- SO3 2-: AKA sulfite ion.
- CDO (CDO1): Cysteine dioxygenase type 1
- CSD (CSAD): AKA Cysteine sulfinic acid decarboxylase
- SO (SUOX): AKA Sulfite oxidase
- CSE (CBS): aka Cystathionine beta-synthase
- AAT (GOT1): AKA Aspartate aminotransferase
- H2S: aka Hydrogen sulfide
- MT: AKA Methyltransferase
- BHMT: AKA Betaine--homocysteine S-methyltransferase 1
- CSE (CTH): Cystathionine gamma-lyase
- Pyr: AKA Pyruvic acid
- ST: AKA sulfur transferase
- SQR (SQOR): AKA quinone oxidoreductase
- Glu: AKA glutamine
- Thiosulfate(2−): AKA thiosulfate ion
- RSSH: AKA persulfurated thiol-containing compound (RSSH)
- SDO (ETHE1): AKA sulfur dioxygenase
- SO: AKA Sulfite oxidase
Literature for components:
- 5-Methyl tetrahydrofolate: PMID 11076529
References:
- Castro C et al. (2004) Dissecting the catalytic mechanism of betaine-homocysteine S-methyltransferase by use of intrinsic tryptophan fluorescence and site-directed mutagenesis. Biochemistry. PMID 15122900
- Smith AE et al. (2000) Protonation state of methyltetrahydrofolate in a binary complex with cobalamin-dependent methionine synthase. Biochemistry. PMID 11076529
- Nenad Blau et al. (2014) 'Physician's Guide to the Diagnosis, Treatment, and Follow-Up of Inherited Metabolic Diseases Springer-Verlag Berlin Heidelberg. ISBN 9783642403361
- Bandarian V et al. (2002) Domain alternation switches B(12)-dependent methionine synthase to the activation conformation. Nat Struct Biol. PMID 11731805
- Miyamoto R et al. (2014) Contribution of cysteine aminotransferase and mercaptopyruvate sulfurtransferase to hydrogen sulfide production in peripheral neurons. J Neurochem. PMID 24611772